Reaction catalysed:
- a 3'-hydro-2'-hydroxy-beta-oxodihydrochalcone + UDP-alpha-D-glucose = a 3'-(beta-D-glucopyranosyl)-2'-hydroxy-beta-oxodihydrochalcone + UDP + H(+)
Rhea reactions: a 3'-hydro-2'-hydroxy-beta-oxodihydrochalcone + UDP-alpha-D-glucose = a 3'-(beta-D-glucopyranosyl)-2'-hydroxy-beta-oxodihydrochalcone + UDP + H(+) (RHEA:51504)

Swiss-Prot proteins (7 in 6 organisms):
- Citrus japonica (Kumquat) (Fortunella crassifolia): UGT708G1 (A0A224AM54)
- Citrus unshiu (Satsuma mandarin) (Citrus nobilis var. unshiu): UGT708G2 (A0A224AKZ9)
- Fagopyrum esculentum (Common buckwheat) (Polygonum fagopyrum): UGT708C1 (A0A0A1HA03), UGT708C2 (A0A0A1H7N4)
- Glycine max (Soybean) (Glycine hispida): UGT708D1 (I1L3T1)
- Oryza sativa subsp. indica (Rice): CGT (C3W7B0)
- Oryza sativa subsp. japonica (Rice): CGT (Q5VMI0)

This is EC 2.4.1.360, 2-hydroxyflavanone C-glucosyltransferase.
Class: Transferases (EC 2.-.-.-) > Glycosyltransferases (EC 2.4.-.-) > Hexosyltransferases (EC 2.4.1.-)
Comments:
- The enzyme has been characterized in Oryza sativa (rice), various Citrus spp., Glycine max (soybean), and Fagopyrum esculentum (buckwheat).
- Flavanone substrates require a 2-hydroxy group.
- The meta-stable flavanone substrates such as 2-hydroxynaringenin exist in an equilibrium with open forms such as 1-(4-hydroxyphenyl)-3-(2,4,6-trihydroxyphenyl)propane-1,3-dione, which are the actual substrates for the glucosyl-transfer reaction (see EC 1.14.14.162).
- The enzyme can also act on dihydrochalcones.
- The enzymes from citrus plants can catalyze a second C-glycosylation reaction at position 5.
